# tPA-PAI-1 complex
Organism: Mus musculus
Complex Portal accession: CPX-518
Also called: tPA-SERPINE1 complex
Assembly: Heterodimer

Regulates the activity of the plasminogen activation system, an extracellular proteolytic cascade. Inhibited form of tissue plasminogen activator tPA (Plat), an enzyme responsible for the cleavage of plasminogen (P20918) to form plasmin, which then degrades fibrin. PAI-1 (Serpine1) inhibits tPA rapidly and irreversibly and is the primary negative regulator of the fibrinolytic system. High levels of PAI-1 therefore prevent formation of plasmin, resulting in fibrin accumulation and thrombosis.

Properties: PAI-1 inhibits tPA by insertion of a long flexible reaction centre loop into the active site of tPA to form a transient Michaelis complex. This complex shows significant differences from the structure of its urokinase-type plasminogen activator analogue, the uPA-PAI-1 Michaelis complex (CPX-495). The single chain, almost fully active tPA enzyme, can be further processed into a two-chain fully active form by a cleavage after Arg-308 catalyzed by plasmin, tissue kallikrein or factor Xa. However, the activity of the one- and two-chain forms show minimal difference in rate when assayed in the presence of physiological levels of fibrinogen and plasminogen therefore the gene has been taken to indicate both forms in this entry.

Gene Ontology: serine protease inhibitor complex (GO:0097180); negative regulation of plasminogen activation (GO:0010757); negative regulation of fibrinolysis (GO:0051918)

Components:
Plat (Tissue-type plasminogen activator, UniProt P11214), 1 copy
Serpine1 (Plasminogen activator inhibitor 1, UniProt P22777), 1 copy

Evidence: biological system reconstruction evidence based on orthology evidence used in manual assertion (ECO:0005544)
References: PMID 26324706